Relations of Homo sapiens EIF6 in PhosphoSitePlus, through Pathway Commons

EIF6 has its phosphorylation controlled by CSNK1A1 [PMID 18452278, 21084295]; GSK3B [PMID 14654845, 18669648, 20068231, 21659604, 21665150, 21712546 and 11 more]; PRKCA [PMID 14654845, 18669648, 21665150, 21712546, 21983960, 25850435 and 1 more]; PRKCB [PMID 14654845, 18669648, 21665150, 21712546, 21983960, 25850435 and 1 more].